BCAT2
Organism: Homo sapiens
Identifier: O15382
Protein name: Branched-chain-amino-acid aminotransferase, mitochondrial

Regulation collected from pathway and interaction resources:
PRDM14 (PR domain zinc finger protein 14) regulates transcription of BCAT2 [HOCOMOCO, PAZAR, DoRothEA confidence C; PMID 20953172]
Binding partners, no direction known: BCAT2 [HINT, HPRD; PMID 11264579, 12269802, 16141215, 17050531, 26090771, 26288694, 26938474, 27096045, 31929181]

Intercellular roles and location: intracellular, receptor, transmembrane